PD03576 (cpd29471) in ModelSEED biochemistry

Consumed in:
- Glycerol-3-phosphate + PD03576 <=> MONOMER-54 (rxn28130)
- Glycerol + PD03576 <=> CPLX0-8057 (rxn28752)